Curated chemical-gene interactions, Comparative Toxicogenomics Database
Organism: Homo sapiens

The compound results in increased activity of protein:
- AR (PMID 15101037)

Compound: Manure (MeSH D008372)
